Reaction: H2O + Phenylhydantoin <-> N-Carbamoyl-D-phenylglycine (SABIO-RK)

Escherichia coli: In cyclic amides (EC 3.5.2).
  - Phenylhydantoin + H2O => N-Carbamoyl-D-phenylglycine; recombinant; pH 8, 40 °C; concentration(unknown compound) 0.01 mg/ml, Vmax 5.5e-05 mol s^-1 g^-1, Km(Phenylhydantoin) 0.0078 M, concentration(Phenylhydantoin) 0 to 0.01 M